Pathway figure: Signaling pathways of the endoplasmic reticulum (ER) stress response
Paper: The Emerging Roles of Viroporins in ER Stress Response and Autophagy Induction during Virus Infection. To Sing Fung, et al. Viruses. 2015 Jun;7(6):2834-2857. PMC4488716, F1
Automatic matches of the figure's words to Homo sapiens gene names (unchecked): ATF6, ATF4, XBP1, EIF2A
Automatic matches of the figure's words to Mus musculus gene names (unchecked): Atf6, Atf4, Xbp1, Eif2a

Caption: Signaling pathways of the endoplasmic reticulum (ER) stress response. ER stress induces the activation of unfolded protein response (UPR). Transcriptional activation of the transcriptional factor-6 (ATF6) induces X-box protein 1 (XBP1) and ER protein chaperones to increase the ER folding capacity. Activated inositol-requiring protein-1 (IRE1) mediates splicing of the XBP1 mRNA, and the spliced XBP1 protein enhances ER folding and the ER-associated degradation (ERAD). Non-specific activity of IRE1 also induces IRE1-dependent mRNA decay (RIDD), reducing the amount of ER-associated mRNAs. IRE1 also contributes to ER stress-induced apoptosis via c-Jun N-terminal kinase (JNK) and caspase 12. Activated PKR-like ER protein kinase (PERK) mediates the phosphorylation of eIF2α, leading to a global translation attenuation. Signaling via the activating transcription factor 4 (ATF4) and C/EBP homologous protein (CHOP) pathway also promotes apoptosis induction during prolonged ER stress. See text for detail.
